MNXR155979: Transport of Dodecanedioic Acid by FATP

Reaction: H(+) [side 1] + ADP [side 1] + dodecanedioate [side 2] + phosphate [side 1] = ATP [side 1] + dodecanedioate [side 1] + H2O [side 1]
Mass and charge balanced. Transport between compartments.
Compounds:
- H(+) (MNXM1; mnx:PROTON), H, charge 1, SMILES [H+]
- ADP (MNXM40333; chebi:456216), C10H12N5O10P2, charge -3, SMILES NC1=NC=NC2=C1N=CN2[C@@H]1O[C@H](COP(=O)([O-])OP(=O)([O-])[O-])[C@@H](O)[C@H]1O
- dodecanedioate (MNXM51465; chebi:76273), C12H20O4, charge -2, SMILES O=C([O-])CCCCCCCCCCC(=O)[O-]
- phosphate (MNXM9; chebi:43474), HO4P, charge -2, SMILES [H]OP(=O)([O-])[O-]
- ATP (MNXM3; chebi:30616), C10H12N5O13P3, charge -4, SMILES NC1=NC=NC2=C1N=CN2[C@@H]1O[C@H](COP(=O)([O-])OP(=O)([O-])OP(=O)([O-])[O-])[C@@H](O)[C@H]1O
- H2O (WATER; mnx:WATER), H2O, charge 0, SMILES [H]O[H]

The same reaction in each source database:
- BiGG DODECANACt (Transport of Dodecanedioic Acid by FATP): ADP C10H12N5O10P2 [cytosol] + H+ [cytosol] + Phosphate [cytosol] + Dodecanedioic Acid [extracellular] = ATP C10H12N5O13P3 [cytosol] + H2O H2O [cytosol] + Dodecanedioic Acid [cytosol]
- VMH DODECANACt: Water [cytosol] + ATP [cytosol] + Dodecanedioic acid [cytosol] => h [cytosol] + ADP [cytosol] + hydrogenphosphate [cytosol] + Dodecanedioic acid [extracellular]
